HIPK2
Organism: Homo sapiens
Modification: phosphorylation
Protein name: Homeodomain-interacting protein kinase 2

Substrates and sites (the sources may list a subunit or partner of the modifying enzyme):
1. ATF1: Ser198 [REACH, dbPTM; PMID 20573984, 27308327, 27884605, 28032861, 18669648, 19690332, 20980392]
2. CBX4: Thr497 [PhosphoSite, phosphoELM]
3. CDKN1B: Ser10 [HPRD, PhosphoSite, REACH, RLIMS-P, SIGNOR, phosphoELM; PMID 21715331, 24806449]
4. CEBPB: Ser76 [PhosphoSite]; Thr235 [PhosphoSite]
5. CREB1: Ser271 [PhosphoSite, dbPTM; PMID 19690332, 20573984]
6. CTBP1: Ser422 [HPRD, PhosphoSite, REACH, SIGNOR, Sparser, dbPTM; PMID 15708980, 22649776, 22889244, 23291169, 27689990, 28532298, 33613771, 14567915]
7. CTBP2: Ser428 [PhosphoSite, REACH; PMID 25659434, 28532298]
8. ELF4: Ser369 [PhosphoSite, Sparser; PMID 30890658]
9. EP300: Ser2279 [PhosphoSite]
10. HDAC3: Ser374 [PhosphoSite, REACH, SIGNOR; PMID 34244427]
11. HIPK2: Tyr361 [PhosphoSite, RLIMS-P; PMID 29277937]; Ser364 [PhosphoSite]; Ser668 [PhosphoSite]; Ser827 [PhosphoSite]; Thr838 [PhosphoSite]; Ser848 [PhosphoSite]; Thr880 [PhosphoSite, SIGNOR; PMID 24145406]; Ser882 [PhosphoSite, SIGNOR; PMID 24145406]; Ser924 [PhosphoSite]; Ser934 [PhosphoSite]
12. HMGA1: Ser36 [HPRD, PhosphoSite, RLIMS-P, SIGNOR, Sparser, dbPTM; PMID 17960875, 31582725, 33409278, 17081983, 17924679, 18669648, 19413330]; Thr42 [PhosphoSite]; Thr53 [HPRD, PhosphoSite, SIGNOR, Sparser, dbPTM, phosphoELM; PMID 17960875, 31582725, 33409278, 17924679, 18669648, 19413330]; Thr67 [PhosphoSite]; Thr78 [HPRD, PhosphoSite, dbPTM, phosphoELM; PMID 17960875]
13. KLF3: Ser71 [PhosphoSite]; Ser78 [PhosphoSite]; Ser92 [PhosphoSite]; Ser101 [PhosphoSite]; Ser108 [PhosphoSite]; Ser111 [PhosphoSite]; Ser216 [PhosphoSite]; Ser224 [PhosphoSite]; Ser250 [PhosphoSite]
14. MECP2: Ser80 [PhosphoSite, REACH, Reactome, SIGNOR, Sparser; PMID 19820693, 22500635, 25568644, 27213019, 27689990, 27941951, 28835516]; Ser216 [PhosphoSite]
15. NOTCH1: Thr2511 [PhosphoSite]
16. PAX6: Thr281 [HPRD, KEA, SIGNOR; PMID 16407227]; Thr295 [HPRD, KEA; PMID 16407227]; Thr303 [KEA; PMID 16407227]; Thr304 [HPRD, KEA, SIGNOR; PMID 16407227]; Thr317 [HPRD, KEA; PMID 16407227]; Thr318 [HPRD, KEA; PMID 16407227]; Thr373 [HPRD, KEA, SIGNOR; PMID 16407227]; Thr387 [HPRD, KEA, PhosphoSite; PMID 16407227]
17. PDX1: Ser268 [SIGNOR, Sparser, dbPTM; PMID 20637728, 28036027]
18. PML: Ser8 [PhosphoSite, REACH, RLIMS-P, SIGNOR, Sparser, dbPTM, phosphoELM; PMID 19015637, 26539288, 27308327, 27689990, 17081983]; Ser36 [HPRD, PhosphoSite, phosphoELM]; Ser38 [HPRD, KEA, PhosphoSite, REACH, SIGNOR, Sparser, dbPTM, phosphoELM; PMID 19015637, 26539288, 27308327, 27689990]
19. PPM1D: Ser54 [PhosphoSite, REACH, SIGNOR, Sparser; PMID 27308327, 28439615, 23871434]; Ser85 [PhosphoSite, REACH, SIGNOR, Sparser; PMID 27308327, 28439615, 23871434]
20. RUNX1: Ser249 [HPRD, KEA, PhosphoSite, REACH, Reactome, Sparser, dbPTM; PMID 169175071, 20478528, 18695000, 19690332]; Thr273 [PhosphoSite, dbPTM; PMID 18695000]; Ser276 [HPRD, KEA, PhosphoSite, REACH, Sparser, dbPTM; PMID 16917507, 20478528, 18695000, 19690332]; Thr300 [PhosphoSite]; Ser303 [HPRD, PhosphoSite]
21. SIAH2: Thr26 [PhosphoSite, Sparser; PMID 33842469]; Ser28 [PhosphoSite, Sparser; PMID 33842469]; Ser68 [PhosphoSite, Sparser; PMID 33842469]; Thr119 [PhosphoSite]
22. SIRT1: Ser27 [PhosphoSite, REACH, RLIMS-P, Sparser; PMID 26113041]; Ser682 [PhosphoSite, REACH, RLIMS-P, Sparser; PMID 26113041, 27599530, 27689990]
23. SPAST: Ser268 [PhosphoSite, REACH; PMID 31284535]
24. STAT3: Ser727 [KEA, REACH, Sparser; PMID 12763138, 17064687]
25. TLE1: Ser239 [PhosphoSite]; Ser286 [PhosphoSite]; Ser289 [PhosphoSite]
26. TP53: Ser46 [HPRD, KEA, NCI-PID, PhosphoSite, REACH, RLIMS-P, SIGNOR, Sparser, phosphoELM; PMID 11780126, 11875057, 16212962, 16729035, 11740489, 12927814, 15865933, 16601678, 17203463, 17210684, 17332358, 17349959, 17906639, 18670638, 18981727, 19128456, 19714248, 19731416, 19828042, 19929178, 19946469, 20171273, 20418953, 20508833, 20849851, 21192925, 21258400, 21855806, 22110707, 22545114, 22889244, 22935610, 23091802, 23169233, 23293771, 23316480, 23536002, 23700162, 23703384, 23717325, 23814485, 23826318, 23945296, 24076654, 24145406, 24211575, 24810057, 24829283, 25210797, 25282590, 25313037, 25364713, 25603354, 25630557, 26113041, 26425652, 26928575, 26942128, 27019364, 27308326, 27308327, 27542736, 27689990, 27787517, 27901482, 28107201, 28122345, 28893313, 30323167, 30520728, 30890658, 30925722, 31066587, 33591310, 33681231, 33842469]
27. TP63: Thr491 [PhosphoSite]
28. ZBTB4: Thr795 [HPRD, PhosphoSite, SIGNOR, dbPTM; PMID 19448668]; Thr797 [PhosphoSite, SIGNOR, dbPTM; PMID 19448668]; Thr983 [PhosphoSite, SIGNOR, dbPTM; PMID 19448668]